A compound

Properties
* Formula: C8H8O4
* Exact mass: 168.0423
* Mol weight: 168.15

Reactions
* 4-Hydroxyphenylacetate + Oxygen + NADH + H+ <=> this compound + NAD+ + H2O (R02698, EC 1.14.14.9)
* 3-Hydroxyphenylacetate + Oxygen + NADH + H+ <=> this compound + NAD+ + H2O (R03299, EC 1.14.14.9)
* 3,4-Dihydroxyphenylacetaldehyde + NAD+ + H2O <=> this compound + NADH + H+ (R03300, EC 1.2.1.29, 1.2.1.39)
* 3,4-Dihydroxyphenylacetaldehyde + NADP+ + H2O <=> this compound + NADPH + H+ (R03302, EC 1.2.1.5)
* this compound + Oxygen <=> 2-Hydroxy-5-carboxymethylmuconate semialdehyde (R03303, EC 1.13.11.15)
* S-Adenosyl-L-methionine + this compound <=> S-Adenosyl-L-homocysteine + Homovanillate (R03304, EC 2.1.1.6)
* 4-Chlorophenylacetate + Oxygen + NADH + H+ <=> this compound + Hydrochloric acid + NAD+ (R03306, EC 1.14.12.9)
* Alphitonin + 2 H2O <=> this compound + Phloroglucinol + CO2 + 2 H+ (R13085)

Pathways
* Tyrosine metabolism (map00350)
* Degradation of flavonoids (map00946)
* Metabolic pathways (map01100)
* Microbial metabolism in diverse environments (map01120)
* Degradation of aromatic compounds (map01220)
* Dopaminergic synapse (map04728)
* Cocaine addiction (map05030)
* Amphetamine addiction (map05031)
* Alcoholism (map05034)

Modules
* Homoprotocatechuate degradation, homoprotocatechuate => 2-oxohept-3-enedioate (M00533)

Classification
* Dietary phytochemicals [br08012.html] > Flavonoids

The compound described above: 3,4-Dihydroxyphenylacetate
KEGG compound C01161
Also called: 3,4-Dihydroxyphenylacetic acid; Homoprotocatechuate

Cross-references
* CAS: 102-32-9
* PubChem: 4388
* ChEBI: 17612 41941
* KNApSAcK: C00040996
* PDB-CCD: DHY[PDBj]
* J-GLOBAL: J804D
